One subsystem of Pseudomonas aeruginosa UCBPP-PA14 (BioModels MODEL2106110001), a genome-scale metabolic model of Pseudomonas aeruginosa UCBPP-PA14: 17 reactions and 28 genes.

1. Aldehyde dehydrogenase (acetaldehyde, NAD), EC 1.2.1.3, 1.2.1.5
   H2O + NAD + Acetaldehyde -> NADH + Acetate + 2 H+  (cytosol)
   Genes: exaC [PA14_38840] or PA14_11810 or aldH [PA14_02680] or aldH [PA14_70140]
   Rhea 25294, 25295; KEGG R00710; MetaNetX MNXR657
   Note: *JAB 06/27/14 - correct cofactor usage according to MetaCyc citation for P. putida

2. Acetate kinase, EC 2.7.2.1, 2.7.2.15
   ATP + Acetate + H+ <-> ADP + Acetylphosphate  (cytosol)
   Genes: ackA [PA14_53470] or purT [PA14_15890] or ackA [PA14_53470]
   Rhea 11352, 11353; KEGG R00315; MetaNetX MNXR390

3. Acetyl-CoA synthetase, EC 6.2.1.1
   ATP + CoA + Acetate + H+ <-> PPi + AMP + Acetyl-CoA  (cytosol)
   Genes: PA14_31500 or acsB [PA14_62630] or acsA [PA14_52800]
   Rhea 23176, 23177; KEGG R00235; MetaNetX MNXR453

4. Acetyl-CoA:carbon-dioxide ligase (ADP-forming), EC 6.4.1.2
   Acetyl-CoA + Carboxybiotin-carboxyl-carrier protein -> Malonyl-CoA + Holo-[carboxylase]  (cytosol)
   Genes: accA [PA14_17270] and accB [PA14_64100] and accC [PA14_64110] and accD [PA14_23860]
   KEGG R04386
   Note: *JAB 12/19/13 from iBsu1103: Bsu2917+Bsu2916, Bsu gene mappings are wrong (peg to locus tag is offset somewhere, but gene identifiers and start sequence location seems to match)

5. Glucose 6-phosphate dehydrogenase, EC 1.1.1.49
   NADP + D-glucose-6-phosphate <-> NADPH + H+ + 6-phospho-D-glucono-1-5-lactone  (cytosol)
   Genes: zwf [PA14_23070] or zwf [PA14_71800]
   Rhea 15841, 15842; KEGG R00835; MetaNetX MNXR69082
   Note: *JAB 06/20/14 - zwf shows much higher cofactor binding specificity for NADP, but higher enzyme activity when NAD is bound, leaving as NADP only for now

6. glucose 6-phosphate dehydrogenase (NAD+), EC 1.1.1.363
   NAD + D-glucose-6-phosphate <-> NADH + H+ + 6-phospho-D-glucono-1-5-lactone  (cytosol)
   Genes: zwf [PA14_23070] or zwf [PA14_71800]
   Note: *DDP 2/17/20 - replaced rJB00276 with seed rxn10902. Same reaction *JAB 06/29/14 - zwf shows much higher cofactor binding specificity for NADP, but higher enzyme activity when NAD is bound; Fuhrer and Sauer show NAD cofactor activity in P. fluorescens and theorize that dual isozyme specificities may help correct redox balance - P. fluorescens and P. aeruginosa genes are nearly identical (not sure which might prefer NAD, but is suspected)

7. lactaldehyde dehydrogenase, EC 1.2.1.21, 1.2.1.22
   H2O + NAD + L-Lactaldehyde <-> NADH + 2 H+ + L-Lactate  (cytosol)
   Genes: adhC [PA14_17400] or aldH [PA14_70140] or aldH [PA14_02680]
   KEGG R01446

8. Malic enzyme (NAD), EC 1.1.1.38, 1.1.1.39
   NAD + L-Malate -> NADH + CO2 + Pyruvate  (cytosol)
   Genes: maeB [PA14_66680] or sfcA [PA14_19190]
   Rhea 12653, 12654; KEGG R00214; MetaNetX MNXR3470
   Note: *JAB 06/26/14 - no evidence of NAD cofactor utilization (closing reaction) Closed in the default model.

9. D-lactate dehydrogenase, EC 1.1.1.28
   NAD + D-Lactate <-> NADH + Pyruvate + H+  (cytosol)
   Genes: ldhA [PA14_52270]
   Rhea 16369, 16370; KEGG R00704; MetaNetX MNXR3212

10. Pyruvate kinase, EC 2.7.1.40
   Phosphate + AMP + Phosphoenolpyruvate + H+ <-> H2O + ATP + Pyruvate  (cytosol)
   Genes: pykA [PA14_56240] or pykF [PA14_45050]
   Rhea 18157, 18158; KEGG R00200; MetaNetX MNXR4545
   Note: *JAB 04/03/14 - made reversible to complete Entner-Doudoroff pathway, leaving rxn00147 forward only (synthase); * JCT 02/17/14 maybe this reaction is irreversible and rxn00147 is then responsible for the backward reaction?

11. Phosphoenolpyruvate synthase, EC 2.7.9.2
   H2O + ATP + Pyruvate -> Phosphate + AMP + Phosphoenolpyruvate + H+  (cytosol)
   Genes: ppsA [PA14_41670]
   Rhea 11364, 11365; KEGG R00199; MetaNetX MNXR4414
   Note: *JAB 02/04/14 - reverted to rev for some reason, changed back to irrev based on MetaCyc directionality and inaccurate loops created with phosphoenolpyruvate carboxylyase and carboxykinase *JAB 01/18/14 - changed to irrev on comparison with J2315 model for peptidoglycan synthesis

12. pyruvate oxidase, EC 1.2.5.1
   H2O + Pyruvate + Ubiquinone-8 -> CO2 + Acetate + Ubiquinol-8  (cytosol)
   Genes: poxB [PA14_69925]
   Rhea 29167, 29168; MetaNetX MNXR55841
   Note: *PY 06/11/14 Changed rightarrow to rightarrow *JAB 04/16/14 - fixed ub8 ref; JAB 01/28/14 - bounds were incorrect (forcing opposite, incorrect irreversibility)

13. pyruvate oxidase, EC 1.2.5.1
   H2O + Pyruvate + Ubiquinone-9 -> Ubiquinol-9 + CO2 + Acetate  (cytosol)
   Genes: PA14_37340 or poxB [PA14_69925]
   Note: *DDP 2/17/20 - replaced rJB00266 with seed rxn37076. Same reaction *PY 06/11/14 Changed rightarrow to rightarrow *JAB 04/16/14 - ub8gequb9 fix; JAB 01/28/14 - bounds were incorrect (forcing opposite, incorrect irreversibility)

14. Malic enzyme (NADP), EC 1.1.1.38, 1.1.1.39, 1.1.1.40, 4.1.1.3
   NADP + L-Malate -> NADPH + CO2 + Pyruvate  (cytosol)
   Genes: maeB [PA14_66680] or sfcA [PA14_19190]
   Rhea 18253, 18254; KEGG R00216; MetaNetX MNXR3471
   Note: *DDP 06/16/20 changed to irreversible to resolve ATP generating loop *JAB 06/26/14 - experimental evidence of NADP cofactor utilization; *JCT 02/17/02 - changed to reversible

15. (S)-Malate:(acceptor) oxidoreductase, EC 1.1.5.4, 1.1.99.16
   FAD + L-Malate -> Oxaloacetate + FADH2  (cytosol)
   Genes: mqoA [PA14_19470] or mqoB [PA14_61400]
   KEGG R01257
   Note: No major changes, no match in BM

16. Oxaloacetate decarboxylase, EC 1.1.1.38, 1.1.1.40, 4.1.1.3
   Oxaloacetate + H+ -> CO2 + Pyruvate  (cytosol)
   Genes: oadA [PA14_71720] and accC [PA14_71740]
   Rhea 15641, 15642; KEGG R00217, R00219; MetaNetX MNXR3932
   Note: * JCT 02/17/14 added PA5436 to list of genes involved in this reaction

17. Lactoylglutathione lyase, EC 4.4.1.5
   (R)-S-Lactoylglutathione <-> GSH + 2-Oxopropanal  (cytosol)
   Genes: gloA1 [PA14_18750] or gloA2 [PA14_55130] or gloA3 [PA14_67500]
   KEGG R02530; MetaNetX MNXR83040

Genes: exaC, PA14_11810, aldH, zwf, adhC, maeB, sfcA, ldhA, mqoA, mqoB, ackA, purT, PA14_31500, acsB, acsA, gloA1, gloA2, gloA3, pykA, pykF, oadA, accC, ppsA, accA, accB, accD, poxB, PA14_37340

Subsystem: Pyruvate metabolism